ridaifen-B
Homo sapiens, Comparative Toxicogenomics Database, MeSH C528171

Interactions in context:
- ridaifen-B inhibits the reaction [3-(2-hydroxy-4-(1,1-dimethylheptyl)phenyl)-4-(3-hydroxypropyl)cyclohexanol binds to CNR1 protein] (PMID 29906493)
- ridaifen-B binds to and results in decreased activity of CNR2 protein (PMID 29906493)
- ridaifen-B inhibits the reaction [3-(2-hydroxy-4-(1,1-dimethylheptyl)phenyl)-4-(3-hydroxypropyl)cyclohexanol binds to CNR2 protein] (PMID 29906493)
- ridaifen-B inhibits the reaction [(3R)-((2,3-dihydro-5-methyl-3-((4-morpholinyl)methyl)pyrrolo-(1,2,3-de)-1,4-benzoxazin-6-yl)(1-naphthalenyl))methanone binds to and results in increased activity of CNR2 protein] (PMID 29906493)
- ridaifen-B inhibits the reaction [Guanosine 5'-O-(3-Thiotriphosphate) binds to CNR2 protein] (PMID 29906493)

Effects on cell and tissue processes:
- [ridaifen-B binds to and results in decreased activity of CNR2 protein] which results in decreased adenylate cyclase-inhibiting G protein-coupled receptor signaling pathway, in CHO Cells (PMID 29906493)
- ridaifen-B results in increased apoptotic DNA fragmentation, in Jurkat Cells (PMID 18167132)
- BCL2 protein inhibits the reaction [ridaifen-B results in increased apoptotic process], in Jurkat Cells (PMID 18167132)
- ridaifen-B results in increased apoptotic process, in Jurkat Cells (PMID 18167132)
- ridaifen-B inhibits the reaction [[(3R)-((2,3-dihydro-5-methyl-3-((4-morpholinyl)methyl)pyrrolo-(1,2,3-de)-1,4-benzoxazin-6-yl)(1-naphthalenyl))methanone binds to and results in increased activity of CNR2 protein] which results in decreased cAMP biosynthetic process], in CHO Cells (PMID 29906493)
- ridaifen-B results in increased cell death, in HL-60 Cells (PMID 18167132)
- ridaifen-B inhibits the reaction [[(3R)-((2,3-dihydro-5-methyl-3-((4-morpholinyl)methyl)pyrrolo-(1,2,3-de)-1,4-benzoxazin-6-yl)(1-naphthalenyl))methanone binds to and results in increased activity of CNR2 protein] which results in increased negative regulation of adenylate cyclase activity], in CHO Cells (PMID 29906493)
- ridaifen-B inhibits the reaction [[CSF1 protein co-treated with TNFSF11 protein] results in increased positive regulation of osteoclast differentiation], in Bone Marrow, Macrophages, Cells, Cultured (PMID 29906493)
- ridaifen-B results in decreased regulation of mitochondrial membrane potential, in Jurkat Cells (PMID 18167132)
